F-box protein 9
KEGG ortholog K10295
Symbol: FBXO9

Functional classification:
KEGG Orthology (KO) > Brite Hierarchies > Protein families: genetic information processing > Ubiquitin system
Ubiquitin system > Ubiquitin ligases (E3) > Multi subunit type E3 > SCF complex > Target recognizing subunit (F-box)

Genes in model organisms:
Homo sapiens (human): FBXO9
Mus musculus (house mouse): Fbxo9
Drosophila melanogaster (fruit fly): CG5961
Saccharomyces cerevisiae (budding yeast): HRT3
Arabidopsis thaliana (thale cress): FBP7
Rattus norvegicus (rat): Fbxo9
Danio rerio (zebrafish): fbxo9
Schizosaccharomyces pombe (fission yeast): pof7
Oryza sativa japonica (Japanese rice): 4335872

References:
Fernandez-Saiz V et al. SCFFbxo9 and CK2 direct the cellular response to growth factor withdrawal via Tel2/Tti1 degradation and promote survival in multiple myeloma. Nat Cell Biol 15:72-81 (2013) doi:10.1038/ncb2651
